Reaction catalysed:
- L-seryl-[3-hydroxy-3-methylglutaryl-coenzyme A reductase] + ATP = O-phospho-L-seryl-[3-hydroxy-3-methylglutaryl-coenzyme A reductase] + ADP + H(+)
Rhea reactions: L-seryl-[acetyl-CoA carboxylase] + ATP = O-phospho-L-seryl-[acetyl-CoA carboxylase] + ADP + H(+) (RHEA:20333); L-seryl-[3-hydroxy-3-methylglutaryl-coenzyme A reductase] + ATP = O-phospho-L-seryl-[3-hydroxy-3-methylglutaryl-coenzyme A reductase] + ADP + H(+) (RHEA:23172)
Cofactors recorded on its proteins: Mg(2+) (10)

Swiss-Prot proteins (10 in 5 organisms):
- Homo sapiens (Human): PRKAA1 (Q13131), PRKAA2 (P54646)
- Mus musculus (Mouse): Prkaa1 (Q5EG47), Prkaa2 (Q8BRK8)
- Pongo abelii (Sumatran orangutan) (Pongo pygmaeus abelii): PRKAA1 (Q5RDH5), PRKAA2 (Q5RD00)
- Rattus norvegicus (Rat): Prkaa1 (P54645), Prkaa2 (Q09137)
- Sus scrofa (Pig): PRKAA1 (Q09136), PRKAA2 (Q28948)

This is EC 2.7.11.31, [hydroxymethylglutaryl-CoA reductase (NADPH)] kinase.
Other names: [hydroxymethylglutaryl-CoA reductase (NADPH2)] kinase; 3-hydroxy-3-methylglutaryl-CoA reductase kinase; 3-hydroxy-3-methylglutaryl coenzyme A reductase kinase; AMP-activated protein kinase; AMPK; beta-hydroxy-beta-methylglutaryl-CoA reductase kinase; HMG-CoA reductase kinase; hydroxymethylglutaryl-CoA reductase kinase; hydroxymethylglutaryl coenzyme A reductase kinase; hydroxymethylglutaryl coenzyme A reductase kinase (phosphorylating); reductase kinase
Class: Transferases (EC 2.-.-.-) > Transferring phosphorus-containing groups (EC 2.7.-.-) > Protein-serine/threonine kinases (EC 2.7.11.-)
Comments:
- Activated by AMP.
- EC 1.1.1.34 is inactivated by the phosphorylation of the enzyme protein.
- Histones can also act as acceptors.
- Can also phosphorylate EC 6.4.1.2 and EC 3.1.1.79.
- Thr-172 within the catalytic subunit (alpha-subunit) is the major site phosphorylated by the AMP-activated protein kinase kinase.
- GTP can act instead of ATP.
- Formerly EC 2.7.1.109 and EC 2.7.11.27.
